Reaction catalysed:
- thymidine + ADP = dTMP + AMP + H(+)
Rhea reactions: thymidine + ADP = dTMP + AMP + H(+) (RHEA:13413)

This is EC 2.7.1.118, ADP--thymidine kinase.
Class: Transferases (EC 2.-.-.-) > Transferring phosphorus-containing groups (EC 2.7.-.-) > Phosphotransferases with an alcohol group as acceptor (EC 2.7.1.-)
Comments:
- The deoxypyrimidine kinase complex induced by Herpes simplex virus catalyzes this reaction as well as those of EC 2.7.1.21, EC 2.7.1.114 and EC 2.7.4.9.
